Curated chemical-gene interactions, Comparative Toxicogenomics Database
Organism: Bos taurus

Interactions in context:
- the compound promotes the reaction [gamma-Aminobutyric Acid results in increased activity of [GABRA1 protein co-treated with GABRB1 protein]] (PMID 16569037)

Compound: linalool (MeSH C018584)
